Hbb-bh0 (MGI:MGI:96023)
Organism: Mus musculus
Type: Gene Ontology causal activity model

Annotated activities:
- Hbb-bh0 has hemoglobin alpha binding [direct assay: PMID 17077320]
Other statements:
- Hbb-bh0 (part of hemoglobin complex) [direct assay: PMID 17077320]